Organism: Homo sapiens

Complexes listed under this subunit:
- [this subunit] x8, SMDT1 x8 [PDB; PDB:6k7x, PDB:6o58, PDB:6o5b]
- [this subunit]_MICU1_variant: [this subunit] x4, MICU1 x2, SMDT1 x4 [ComplexPortal, SIGNOR; PMID 32315830, 14755292, 24514027; PDB:6o58, PDB:6o5b]
- [this subunit]_MICU3_variant: MICU3, [this subunit] x4, MICU1, SMDT1 x4 [ComplexPortal, SIGNOR; PMID 32315830, 31862210, 14755292; PDB:6o58, PDB:6O5B]
- [this subunit]_MICUB_variant: MICU2, [this subunit], MICU1, SMDT1 x2, MCUB [CORUM, ComplexPortal, SIGNOR; PMID 32315830, 32093523, 14755292, 31533452, 24231807; PDB:6o58, PDB:6O5B]
- [this subunit]_MICU2_variant: MICU2, [this subunit] x4, MICU1, SMDT1 x4 [ComplexPortal, PDB, SIGNOR; PMID 32494073, 32315830, 14755292; PDB:6o58, PDB:6O5B, PDB:6wdn, PDB:6k7y, PDB:6xjv, PDB:6wdo, PDB:6xjx]

Subunit: MCU